ModelSEED biochemistry: EC 1.1.1 (part 18 of 21)

2397 reactions.

rxn19127 | aldose-6-phosphate reductase (NADPH) | NADP + D-glucitol 6-phosphate <=> NADPH + H+ + beta-D-Glucose 6-phosphate | EC 1.1.1.200; dG'0 0.9 +/- 0.0 kcal/mol (openTECR); KEGG R00834; MetaCyc ALDOSE-6-PHOSPHATE-REDUCTASE-NADPH-RXN; also called A6PR; D-Sorbitol 6-phosphate:NADP+ 1-oxidoreductase; D-aldose-6-phosphate:NADP+ 1-oxidoreductase; NADP-dependent aldose 6-phosphate reductase; obsolete duplicate of rxn15071, rxn19126
rxn02665 | 7beta-Hydroxysteroid:NADP+ 7-oxidoreductase | NADP + 7beta-Hydroxysteroid <=> NADPH + H+ + 7-Oxosteroid | EC 1.1.1.201; dG'0 2.2 +/- 0.4 kcal/mol (eQuilibrator); KEGG R03753
rxn16864 | NADP-dependent 7beta-hydroxysteroid dehydrogenase | NADP + 7-Beta-Hydroxysteroids <=> NADPH + H+ + 7-Oxosteroids | EC 1.1.1.201; MetaCyc 1.1.1.201-RXN; Rhea 20233, 20234, 20235, 20236; also called 7beta-hydroxysteroid dehydrogenase (NADP); 7beta-hydroxysteroid dehydrogenase (NADP+); 7beta-hydroxysteroid:NADP+ 7-oxidoreductase
rxn21853 | 7beta-hydroxysteroid dehydrogenase | NADPH + H+ + 3alpha,12alpha-Dihydroxy-7-oxo-5beta-cholanate <=> NADP + Ursocholate | EC 1.1.1.201; dG'0 -2.2 +/- 0.4 kcal/mol (eQuilibrator); MetaCyc RXN-11470; Rhea 53856, 53857, 53858, 53859; also called 7-epicholate dehydrogenase
rxn02235 | propane-1,3-diol:NAD+ 1-oxidoreductase | NAD + 1,3-Propanediol <=> NADH + H+ + 3-Hydroxypropanal | EC 1.1.1.202; dG'0 6.9 +/- 0.3 kcal/mol (eQuilibrator); KEGG R03119; MetaCyc 13-PROPANEDIOL-DEHYDROGENASE-RXN; Rhea 23188, 23189, 23190, 23191; also called 1,3-PD:NAD+ oxidoreductase; 1,3-propanediol dehydrogenase; 1,3-propanediol:NAD+ oxidoreductase; 3-hydroxypropionaldehyde reductase
rxn01456 | D-galacturonate:NAD+ 1-oxidoreductase | H2O + NAD + D-Galacturonate <=> NADH + 2 H+ + D-Mucic acid | EC 1.1.1.203; dG'0 -7.5 +/- 0.5 kcal/mol (eQuilibrator); KEGG R01981; MetaCyc URONATE-DEHYDROGENASE-RXN; also called uronate dehydrogenase; uronate: NAD-oxidoreductase; uronate:NAD+ 1-oxidoreductase; uronic acid dehydrogenase
rxn15291 | D-galacturonate:NAD+ 1-oxidoreductase | H2O + NAD + galacturonate <=> NADH + 2 H+ + D-Mucic acid | EC 1.1.1.203; dG'0 -6.9 +/- 0.5 kcal/mol (eQuilibrator); KEGG R01981; also called uronate:NAD+ 1-oxidoreductase;
rxn16284 | D-glucuronate:NAD+ 1-oxidoreductase | H2O + NAD + Glucuronate <=> NADH + 2 H+ + Glucarate | EC 1.1.1.203; dG'0 -7.0 +/- 0.6 kcal/mol (eQuilibrator); KEGG R09447; Rhea 36335, 36336, 36337, 36338
rxn32867 | uronate:NAD+ 1-oxidoreductase; | H2O + NAD + galacturonate <=> NADH + 2 H+ + D-Mucic acid | EC 1.1.1.203; dG'0 -6.9 +/- 0.5 kcal/mol (eQuilibrator); KEGG R01981; also called D-galacturonate:NAD+ 1-oxidoreductase; obsolete duplicate of rxn15291, rxn32893, rxn32896
rxn32893 | uronate:NAD+ 1-oxidoreductase; | H2O + NAD + galacturonate <=> NADH + 2 H+ + D-Mucic acid | EC 1.1.1.203; dG'0 -6.9 +/- 0.5 kcal/mol (eQuilibrator); KEGG R01981; also called D-galacturonate:NAD+ 1-oxidoreductase; obsolete duplicate of rxn15291, rxn32867, rxn32896
rxn32896 | uronate:NAD+ 1-oxidoreductase; | H2O + NAD + galacturonate <=> NADH + 2 H+ + D-Mucic acid | EC 1.1.1.203; dG'0 -6.9 +/- 0.5 kcal/mol (eQuilibrator); KEGG R01981; also called D-galacturonate:NAD+ 1-oxidoreductase; obsolete duplicate of rxn15291, rxn32867, rxn32893
rxn43934 | D-glucuronate dehydrogenase | NAD + beta-D-Glucuronic acid <=> NADH + H+ + 1,5-glucarolactone | EC 1.1.1.203; dG'0 -2.2 +/- 0.5 kcal/mol (eQuilibrator); MetaCyc RXN-11407; Rhea 43500, 43501, 43502, 43503
rxn01522 | xanthine:NAD+ oxidoreductase | H2O + NAD + XAN <=> NADH + H+ + Urate | EC 1.1.1.204, 1.17.1.4; KEGG R02103; MetaCyc RXN0-901; BiGG XAND, XANDb; Rhea 16669, 16670, 16671, 16672; also called NAD+-xanthine dehydrogenase; Xanthine dehydrogenase; xanthine dehydrogenase; xanthine oxidoreductase
rxn31766 | Xanthine dehydrogenase | H2O + NAD + XAN <=> NADH + H+ + Urate | EC 1.1.1.204, 1.17.1.4; KEGG R02103; MetaCyc RXN0-901; BiGG XAND, XANDb; Rhea 16669, 16670, 16671, 16672; also called NAD+-xanthine dehydrogenase; xanthine oxidoreductase; xanthine-NAD+ oxidoreductase; xanthine/NAD+ oxidoreductase; obsolete duplicate of rxn01522, rxn31767, rxn31776, rxn31779
rxn31767 | Xanthine dehydrogenase | H2O + NAD + XAN <=> NADH + H+ + Urate | EC 1.1.1.204, 1.17.1.4; KEGG R02103; MetaCyc RXN0-901; BiGG XAND, XANDb; Rhea 16669, 16670, 16671, 16672; also called NAD+-xanthine dehydrogenase; xanthine oxidoreductase; xanthine-NAD+ oxidoreductase; xanthine/NAD+ oxidoreductase; obsolete duplicate of rxn01522, rxn31766, rxn31776, rxn31779
rxn31776 | Xanthine dehydrogenase | H2O + NAD + XAN <=> NADH + H+ + Urate | EC 1.1.1.204, 1.17.1.4; KEGG R02103; MetaCyc RXN0-901; BiGG XAND, XANDb; Rhea 16669, 16670, 16671, 16672; also called NAD+-xanthine dehydrogenase; xanthine oxidoreductase; xanthine-NAD+ oxidoreductase; xanthine/NAD+ oxidoreductase; obsolete duplicate of rxn01522, rxn31766, rxn31767, rxn31779
rxn31779 | Xanthine dehydrogenase | H2O + NAD + XAN <=> NADH + H+ + Urate | EC 1.1.1.204, 1.17.1.4; KEGG R02103; MetaCyc RXN0-901; BiGG XAND, XANDb; Rhea 16669, 16670, 16671, 16672; also called NAD+-xanthine dehydrogenase; xanthine oxidoreductase; xanthine-NAD+ oxidoreductase; xanthine/NAD+ oxidoreductase; obsolete duplicate of rxn01522, rxn31766, rxn31767, rxn31776
rxn00834 | IMP:NAD+ oxidoreductase | H2O + NAD + IMP <=> NADH + H+ + XMP | EC 1.1.1.205; KEGG R01130; MetaCyc IMP-DEHYDROG-RXN; BiGG FUN63, IMD3, IMD4, IMPD, PUR5, YAR075W; Rhea 11708, 11709, 11710, 11711; also called IMP dehydrogenase; IMP oxidoreductase; IMPdehydrogenase; Inosinate dehydrogenase
rxn11768 | 6-thioinosine 5'-monophosphate:NAD+ oxidoreductase | H2O + NAD + 6-Thioinosine 5'-monophosphate <=> NADH + 6-Thioxanthine 5'-monophosphate | EC 1.1.1.205; KEGG R08240
rxn19930 | IMP dehydrogenase | H2O + NAD + IMP <=> NADH + H+ + XMP | EC 1.1.1.205; KEGG R01130; MetaCyc IMP-DEHYDROG-RXN; BiGG FUN63, IMD3, IMD4, IMPD, PUR5, YAR075W; Rhea 11708, 11709, 11710, 11711; also called IMP oxidoreductase; IMP:NAD+ oxidoreductase; IMPdehydrogenase; Inosinate dehydrogenase; obsolete duplicate of rxn00834, rxn27944
rxn27944 | IMP dehydrogenase | H2O + NAD + IMP <=> NADH + H+ + XMP | EC 1.1.1.205; KEGG R01130; MetaCyc IMP-DEHYDROG-RXN; BiGG FUN63, IMD3, IMD4, IMPD, PUR5, YAR075W; Rhea 11708, 11709, 11710, 11711; also called IMP oxidoreductase; IMP:NAD+ oxidoreductase; IMPdehydrogenase; Inosinate dehydrogenase; obsolete duplicate of rxn00834, rxn19930
rxn02033 | pseudotropine:NADP+ 3-oxidoreductase | NADP + Tropine <=> NADPH + H+ + Tropinone | EC 1.1.1.206; dG'0 2.1 +/- 0.4 kcal/mol (eQuilibrator); KEGG R02832; MetaCyc TROPINE-DEHYDROGENASE-RXN; Rhea 18357, 18358, 18359, 18360; also called TR-I; tropine dehydrogenase; tropine:NADP+ 3alpha-oxidoreductase; tropinone reductase (ambiguous)
rxn01566 | (-)-menthol:NADP+ oxidoreductase | NADP + L-Menthol <=> NADPH + H+ + l-Menthone | EC 1.1.1.207; dG'0 2.2 +/- 0.4 kcal/mol (eQuilibrator); KEGG R02177; MetaCyc --MENTHOL-DEHYDROGENASE-RXN; Rhea 13917, 13918, 13919, 13920; also called (-)-menthol dehydrogenase; monoterpenoid dehydrogenase
rxn01850 | (+)-neomenthol:NADP+ oxidoreductase | NADP + (+)-Neomenthol <=> NADPH + H+ + l-Menthone | EC 1.1.1.208; dG'0 2.2 +/- 0.4 kcal/mol (eQuilibrator); KEGG R02548; MetaCyc +-NEOMENTHOL-DEHYDROGENASE-RXN; Rhea 23812, 23813, 23814, 23815; also called (+)-neomenthol dehydrogenase; monoterpenoid dehydrogenase
rxn01793 | Androsterone:NAD+ oxidoreductase | NAD + Androsterone <=> NADH + H+ + Androstanedione | EC 1.1.1.209, 1.1.1.213, 1.1.1.50; dG'0 2.2 +/- 0.4 kcal/mol (eQuilibrator); KEGG R02476; MetaCyc 1.1.1.209-RXN, 1.1.1.213-RXN, 1.1.1.50-RXN; Rhea 20381, 20382, 20383, 20384; also called 3(17)alpha-hydroxysteroid dehydrogenase; 3(or 17)alpha-hydroxysteroid dehydrogenase; 3(or 17)alpha-hydroxysteroid:NAD(P)+ oxidoreductase; 3alpha-Hydroxysteroid:NAD+ oxidoreductase (A-specific)
rxn01794 | Androsterone:NADP+ oxidoreductase | NADP + Androsterone <=> NADPH + H+ + Androstanedione | EC 1.1.1.209, 1.1.1.213, 1.1.1.50; dG'0 2.2 +/- 0.4 kcal/mol (eQuilibrator); KEGG R02477; MetaCyc 1.1.1.209-RXN, 1.1.1.213-RXN, 1.1.1.50-RXN; Rhea 20377, 20378, 20379, 20380; also called 3(17)alpha-hydroxysteroid dehydrogenase; 3(or 17)alpha-hydroxysteroid dehydrogenase; 3(or 17)alpha-hydroxysteroid:NAD(P)+ oxidoreductase; 3alpha-Hydroxysteroid:NADP+ oxidoreductase (A-specific)
rxn16865 | 3alpha-hydroxysteroid:NAD(P)+ oxidoreductase (A-specific) | Androsterone + NAD-P-OR-NOP <=> H+ + Androstanedione + NADH-P-OR-NOP | EC 1.1.1.209, 1.1.1.213; MetaCyc 1.1.1.209-RXN, 1.1.1.213-RXN, 1.1.1.50-RXN; also called 3alpha-hydroxysteroid dehydrogenase (A-specific); androsterone 3-dehydrogenase
rxn03017 | 3beta-Hydroxysteroid:NADP+ oxidoreductase | NADP + 5alpha-Androstan-3beta,17beta-diol <=> NADPH + H+ + Androstanolone | EC 1.1.1.210; dG'0 2.2 +/- 0.4 kcal/mol (eQuilibrator); KEGG R04344; MetaCyc 1.1.1.210-RXN; Rhea 16297, 16298, 16299, 16300; also called 3beta(or 20alpha)-hydroxysteroid dehydrogenase; 3beta(or 20alpha)-hydroxysteroid:NADP+ oxidoreductase; 3beta,20alpha-hydroxysteroid oxidoreductase; dehydrogenase, 3beta,20alpha-hydroxy steroid
rxn16866 | 3beta(or 20alpha)-hydroxysteroid dehydrogenase | NADP + 5alpha-Androstan-3beta,17beta-diol <=> NADPH + H+ + Androstanolone | EC 1.1.1.210; dG'0 2.2 +/- 0.4 kcal/mol (eQuilibrator); KEGG R04344; MetaCyc 1.1.1.210-RXN; Rhea 16297, 16298, 16299, 16300; also called 3beta(or 20alpha)-hydroxysteroid:NADP+ oxidoreductase; 3beta,20alpha-hydroxysteroid oxidoreductase; 3beta-Hydroxysteroid:NADP+ oxidoreductase; dehydrogenase, 3beta,20alpha-hydroxy steroid; obsolete duplicate of rxn03017
rxn01451 | (S)-3-Hydroxybutanoyl-CoA:NAD+ oxidoreductase | NAD + (S)-3-Hydroxybutyryl-CoA <=> NADH + H+ + Acetoacetyl-CoA | EC 1.1.1.211, 1.1.1.35; dG'0 2.1 +/- 1.7 kcal/mol (openTECR); KEGG R01975; MetaCyc RXN-11662; BiGG HACD1, HACD1i; Rhea 30799, 30800, 30801, 30802; also called 3-hydroxyacyl-CoA dehydrogenase; 3-hydroxyacyl-CoA dehydrogenase (acetoacetyl-CoA); 3-hydroxyacyl-coa dehydrogenase; Long-chain-3-hydroxyacyl-CoA dehydrogenase
rxn03239 | (S)-3-Hydroxyhexadecanoyl-CoA:NAD+ oxidoreductase | NAD + (S)-3-Hydroxyhexadecanoyl-CoA <=> NADH + H+ + 3-Oxopalmitoyl-CoA | EC 1.1.1.211, 1.1.1.35; dG'0 6.4 +/- 0.3 kcal/mol (eQuilibrator); KEGG R04737; MetaCyc RXN-14271; BiGG HACD7, HACD7i, HACD7p; Rhea 31159, 31160, 31161, 31162; also called (S)-3-hydroxypalmitoyl-CoA oxidoreductase; 3-hydroxyacyl-CoA dehydrogenase (3-oxohexadecanoyl-CoA); 3-hydroxyacyl-CoA dehydrogenase (C16:0); hydroxyacyl-coa dehydrogenase (c16:0)
rxn03242 | (S)-3-hydroxydodecanoyl-CoA:NAD+ oxidoreductase | NAD + (S)-3-Hydroxydodecanoyl-CoA <=> NADH + H+ + 3-Oxododecanoyl-CoA | EC 1.1.1.211, 1.1.1.35; dG'0 6.4 +/- 0.3 kcal/mol (eQuilibrator); KEGG R04741; MetaCyc RXN-20676; BiGG HACD5, HACD5i, HACD5p; Rhea 31179, 31180, 31181, 31182; also called 3-hydroxyacyl-CoA dehydrogenase (3-oxodecanoyl-CoA); 3-hydroxyacyl-CoA dehydrogenase (3-oxododecanoyl-CoA); 3-hydroxyacyl-CoA dehydrogenase (C12:0); 3oxoacyl-coa thiolase (c10:0)
rxn03244 | (S)-hydroxydecanoyl-CoA:NAD+ oxidoreductase | NAD + (S)-Hydroxydecanoyl-CoA <=> NADH + H+ + 3-Oxodecanoyl-CoA | EC 1.1.1.211, 1.1.1.35; dG'0 6.4 +/- 0.3 kcal/mol (eQuilibrator); KEGG R04743; MetaCyc RXN-12490; BiGG HACD4, HACD4i, HACD4p; Rhea 31187, 31188, 31189, 31190; also called 3-hydroxyacyl-CoA dehydrogenase (3-oxodecanoyl-CoA); 3-hydroxyacyl-CoA dehydrogenase (C10:0); hydroxyacyl-coa dehydrogenase (c10:0)
rxn03246 | (S)-hydroxyoctanoyl-CoA:NAD+ oxidoreductase | NAD + (S)-Hydroxyoctanoyl-CoA <=> NADH + H+ + 3-Oxooctanoyl-CoA | EC 1.1.1.211, 1.1.1.35; dG'0 6.4 +/- 0.3 kcal/mol (eQuilibrator); KEGG R04745; MetaCyc RXN-20679; BiGG HACD3, HACD3i; Rhea 31195, 31196, 31197, 31198; also called 3-hydroxyacyl-CoA dehydrogenase; 3-hydroxyacyl-CoA dehydrogenase (3-oxooctanoyl-CoA); 3-hydroxyacyl-CoA dehydrogenase (C8:0); hydroxyacyl-coa dehydrogenase (c8:0)
rxn03249 | (S)-hydroxyhexanoyl-CoA:NAD+ oxidoreductase | NAD + (S)-Hydroxyhexanoyl-CoA <=> NADH + H+ + 3-Oxohexanoyl-CoA | EC 1.1.1.211, 1.1.1.35; dG'0 2.9 +/- 1.8 kcal/mol (openTECR); KEGG R04748; MetaCyc RXN-12570; BiGG HACD2, HACD2i; Rhea 31143, 31144, 31145, 31146; also called 3-hydroxyacyl-CoA dehydrogenase; 3-hydroxyacyl-CoA dehydrogenase (3-oxohexanoyl-CoA); 3-hydroxyacyl-CoA dehydrogenase (C6:0); 3-hydroxyhexanoyl-CoA dehydrogenase
rxn06777 | (S)-3-Hydroxytetradecanoyl-CoA:NAD+ oxidoreductase | NAD + (S)-3-Hydroxytetradecanoyl-CoA <=> NADH + H+ + 3-Oxotetradecanoyl-CoA | EC 1.1.1.211, 1.1.1.35; dG'0 6.4 +/- 0.3 kcal/mol (eQuilibrator); KEGG R04739; BiGG HACD6, HACD6i, HACD6p; Rhea 31167, 31168, 31169, 31170; also called 3-Hydroxyacyl-CoA dehydrogenase (3-oxotetradecanoyl-CoA); 3-hydroxyacyl-CoA dehydrogenase (3-oxotetradecanoyl-CoA); 3-hydroxyacyl-CoA dehydrogenase (C14:0); hydroxyacyl-coa dehydrogenase (c14:0)
rxn07680 | R07890 | NAD + 3-Hydroxy-OPC8-CoA <=> NADH + H+ + 3-Oxo-OPC8-CoA | EC 1.1.1.211, 1.1.1.35; dG'0 6.4 +/- 0.3 kcal/mol (eQuilibrator); KEGG R07890
rxn07684 | R07894 | NAD + 3-Hydroxy-OPC6-CoA <=> NADH + H+ + 3-Oxo-OPC6-CoA | EC 1.1.1.211, 1.1.1.35; dG'0 6.4 +/- 0.3 kcal/mol (eQuilibrator); KEGG R07894
rxn07688 | R07898 | NAD + 3-Hydroxy-OPC4-CoA <=> NADH + H+ + 3-Oxo-OPC4-CoA | EC 1.1.1.211, 1.1.1.35; dG'0 6.4 +/- 0.3 kcal/mol (eQuilibrator); KEGG R07898
rxn07726 | R07936 | NAD + (6Z,9Z,12Z,15Z,18Z,21Z)-3-Hydroxytetracosahexa-6,9,12,15,18,21- enoyl-CoA <=> NADH + H+ + (6Z,9Z,12Z,15Z,18Z,21Z)-3-Oxotetracosahexa-6,9,12,15,18,21-enoyl-CoA | EC 1.1.1.211; dG'0 6.4 +/- 0.3 kcal/mol (eQuilibrator); KEGG R07936
rxn07742 | R07952 | NAD + (6Z,9Z,12Z,15Z,18Z)-3-Hydroxytetracosapenta-6,9,12,15,18-enoyl-CoA <=> NADH + H+ + (6Z,9Z,12Z,15Z,18Z)-3-Oxotetracosapenta-6,9,12,15,18-enoyl-CoA | EC 1.1.1.211; dG'0 6.4 +/- 0.3 kcal/mol (eQuilibrator); KEGG R07952
rxn16867 | LCHAD | NAD + L-3-HYDROXYACYL-COA <=> NADH + H+ + 3-KETOACYL-COA | EC 1.1.1.211, 1.1.1.35; MetaCyc 1.1.1.211-RXN, OHACYL-COA-DEHYDROG-RXN, RXN-16133; also called (S)-3-hydroxyacyl-CoA:NAD+ oxidoreductase; 1-specific DPN-linked beta-hydroxybutyric dehydrogenase; 3-L-hydroxyacyl-CoA dehydrogenase; 3-hydroxyacetyl-coenzyme A dehydrogenase
rxn20473 | L-3-hydroxyacyl coenzyme A dehydrogenase | NAD + L-3-HYDROXYACYL-COA <=> NADH + H+ + 3-KETOACYL-COA | EC 1.1.1.211, 1.1.1.35; MetaCyc 1.1.1.211-RXN, OHACYL-COA-DEHYDROG-RXN, RXN-16133; also called (S)-3-hydroxyacyl-CoA:NAD+ oxidoreductase; 1-specific DPN-linked beta-hydroxybutyric dehydrogenase; 3-L-hydroxyacyl-CoA dehydrogenase; 3-hydroxyacetyl-coenzyme A dehydrogenase; obsolete duplicate of rxn16867, rxn27454
rxn20474 | 3-hydroxyacyl-CoA dehydrogenase (3-oxohexadecanoyl-CoA), peroxisomal | NADH + H+ + 3-Oxopalmitoyl-CoA <=> NAD + (S)-3-Hydroxyhexadecanoyl-CoA | EC 1.1.1.211, 1.1.1.35; dG'0 -6.4 +/- 0.3 kcal/mol (eQuilibrator); KEGG R04737; MetaCyc RXN-14271; BiGG HACD7, HACD7i, HACD7p; Rhea 31159, 31160, 31161, 31162; also called (S)-3-Hydroxyhexadecanoyl-CoA:NAD+ oxidoreductase; (S)-3-hydroxypalmitoyl-CoA oxidoreductase; 3-hydroxyacyl-CoA dehydrogenase (3-oxohexadecanoyl-CoA); 3-hydroxyacyl-CoA dehydrogenase (C16:0); obsolete duplicate of rxn03239, rxn34739
rxn20475 | 3-hydroxyacyl-CoA dehydrogenase | NAD + (S)-3-Hydroxybutyryl-CoA <=> NADH + H+ + Acetoacetyl-CoA | EC 1.1.1.211, 1.1.1.35; dG'0 2.1 +/- 1.7 kcal/mol (openTECR); KEGG R01975; MetaCyc RXN-11662; BiGG HACD1, HACD1i; Rhea 30799, 30800, 30801, 30802; also called (S)-3-Hydroxybutanoyl-CoA:NAD+ oxidoreductase; 3-hydroxyacyl-CoA dehydrogenase (acetoacetyl-CoA); Long-chain-3-hydroxyacyl-CoA dehydrogenase; beta-hydroxyacyl-CoA dehydrogenase; obsolete duplicate of rxn01451, rxn27455
rxn20478 | 3-hydroxyacyl-CoA dehydrogenase (3-oxodecanoyl-CoA), peroxisomal | NADH + H+ + 3-Oxododecanoyl-CoA <=> NAD + (S)-3-Hydroxydodecanoyl-CoA | EC 1.1.1.211, 1.1.1.35; dG'0 -6.4 +/- 0.3 kcal/mol (eQuilibrator); KEGG R04741; MetaCyc RXN-20676; BiGG HACD5, HACD5i, HACD5p; Rhea 31179, 31180, 31181, 31182; also called (S)-3-Hydroxydodecanoyl-CoA:NAD+ oxidoreductase; (S)-3-hydroxydodecanoyl-CoA:NAD+ oxidoreductase; 3-hydroxyacyl-CoA dehydrogenase (3-oxodecanoyl-CoA); 3-hydroxyacyl-CoA dehydrogenase (3-oxododecanoyl-CoA); obsolete duplicate of rxn03242, rxn34737
rxn20479 | 3-hydroxyacyl-CoA dehydrogenase | NAD + (S)-Hydroxyoctanoyl-CoA <=> NADH + H+ + 3-Oxooctanoyl-CoA | EC 1.1.1.211, 1.1.1.35; dG'0 6.4 +/- 0.3 kcal/mol (eQuilibrator); KEGG R04745; MetaCyc RXN-20679; BiGG HACD3, HACD3i; Rhea 31195, 31196, 31197, 31198; also called (S)-Hydroxyoctanoyl-CoA:NAD+ oxidoreductase; (S)-hydroxyoctanoyl-CoA:NAD+ oxidoreductase; 3-hydroxyacyl-CoA dehydrogenase (3-oxooctanoyl-CoA); 3-hydroxyacyl-CoA dehydrogenase (C8:0); obsolete duplicate of rxn03246, rxn34735
rxn20480 | 3-hydroxyacyl-CoA dehydrogenase (3-oxodecanoyl-CoA), peroxisomal | NADH + H+ + 3-Oxodecanoyl-CoA <=> NAD + (S)-Hydroxydecanoyl-CoA | EC 1.1.1.211, 1.1.1.35; dG'0 -6.4 +/- 0.3 kcal/mol (eQuilibrator); KEGG R04743; MetaCyc RXN-12490; BiGG HACD4, HACD4i, HACD4p; Rhea 31187, 31188, 31189, 31190; also called (S)-Hydroxydecanoyl-CoA:NAD+ oxidoreductase; (S)-hydroxydecanoyl-CoA:NAD+ oxidoreductase; 3-hydroxyacyl-CoA dehydrogenase (3-oxodecanoyl-CoA); 3-hydroxyacyl-CoA dehydrogenase (C10:0); obsolete duplicate of rxn03244, rxn34736
rxn20481 | 3-hydroxyacyl-CoA dehydrogenase | NAD + (S)-Hydroxyhexanoyl-CoA <=> NADH + H+ + 3-Oxohexanoyl-CoA | EC 1.1.1.211, 1.1.1.35; dG'0 2.9 +/- 1.8 kcal/mol (openTECR); KEGG R04748; MetaCyc RXN-12570; BiGG HACD2, HACD2i; Rhea 31143, 31144, 31145, 31146; also called (S)-Hydroxyhexanoyl-CoA:NAD+ oxidoreductase; (S)-hydroxyhexanoyl-CoA:NAD+ oxidoreductase; 3-hydroxyacyl-CoA dehydrogenase (3-oxohexanoyl-CoA); 3-hydroxyacyl-CoA dehydrogenase (C6:0); obsolete duplicate of rxn03249, rxn34734
rxn27454 | 3-hydroxyacyl-CoA dehydrogenase | NAD + L-3-HYDROXYACYL-COA <=> NADH + H+ + 3-KETOACYL-COA | EC 1.1.1.211, 1.1.1.35; MetaCyc 1.1.1.211-RXN, OHACYL-COA-DEHYDROG-RXN, RXN-16133; also called (S)-3-hydroxyacyl-CoA:NAD+ oxidoreductase; 1-specific DPN-linked beta-hydroxybutyric dehydrogenase; 3-L-hydroxyacyl-CoA dehydrogenase; 3-hydroxyacetyl-coenzyme A dehydrogenase; obsolete duplicate of rxn16867, rxn20473
rxn27455 | Long-chain-3-hydroxyacyl-CoA dehydrogenase | NAD + (S)-3-Hydroxybutyryl-CoA <=> NADH + H+ + Acetoacetyl-CoA | EC 1.1.1.211, 1.1.1.35; dG'0 2.1 +/- 1.7 kcal/mol (openTECR); KEGG R01975; MetaCyc RXN-11662; BiGG HACD1, HACD1i; Rhea 30799, 30800, 30801, 30802; also called (S)-3-Hydroxybutanoyl-CoA:NAD+ oxidoreductase; 3-hydroxyacyl-CoA dehydrogenase; 3-hydroxyacyl-CoA dehydrogenase (acetoacetyl-CoA); 3-hydroxyacyl-coa dehydrogenase; obsolete duplicate of rxn01451, rxn20475
rxn30390 | 3-Hydroxyacyl-CoA dehydrogenase (3-oxotetradecanoyl-CoA), peroxisomal | NADH + H+ + 3-Oxotetradecanoyl-CoA <=> NAD + (S)-3-Hydroxytetradecanoyl-CoA | EC 1.1.1.211, 1.1.1.35; dG'0 -6.4 +/- 0.3 kcal/mol (eQuilibrator); KEGG R04739; BiGG HACD6, HACD6i, HACD6p; Rhea 31167, 31168, 31169, 31170; also called (S)-3-Hydroxytetradecanoyl-CoA:NAD+ oxidoreductase; 3-Hydroxyacyl-CoA dehydrogenase (3-oxotetradecanoyl-CoA); 3-hydroxyacyl-CoA dehydrogenase (3-oxotetradecanoyl-CoA); 3-hydroxyacyl-CoA dehydrogenase (C14:0); obsolete duplicate of rxn06777, rxn34738
rxn34734 | 3-hydroxyacyl-CoA dehydrogenase (C6:0) | NADH + H+ + 3-Oxohexanoyl-CoA <=> NAD + (S)-Hydroxyhexanoyl-CoA | EC 1.1.1.211, 1.1.1.35; dG'0 -2.9 +/- 1.8 kcal/mol (openTECR); KEGG R04748; MetaCyc RXN-12570; BiGG HACD2, HACD2i; Rhea 31143, 31144, 31145, 31146; also called (S)-Hydroxyhexanoyl-CoA:NAD+ oxidoreductase; (S)-hydroxyhexanoyl-CoA:NAD+ oxidoreductase; 3-hydroxyacyl-CoA dehydrogenase; 3-hydroxyacyl-CoA dehydrogenase (3-oxohexanoyl-CoA); obsolete duplicate of rxn03249, rxn20481
rxn34735 | 3-hydroxyacyl-CoA dehydrogenase (C8:0) | NADH + H+ + 3-Oxooctanoyl-CoA <=> NAD + (S)-Hydroxyoctanoyl-CoA | EC 1.1.1.211, 1.1.1.35; dG'0 -6.4 +/- 0.3 kcal/mol (eQuilibrator); KEGG R04745; MetaCyc RXN-20679; BiGG HACD3, HACD3i; Rhea 31195, 31196, 31197, 31198; also called (S)-Hydroxyoctanoyl-CoA:NAD+ oxidoreductase; (S)-hydroxyoctanoyl-CoA:NAD+ oxidoreductase; 3-hydroxyacyl-CoA dehydrogenase; 3-hydroxyacyl-CoA dehydrogenase (3-oxooctanoyl-CoA); obsolete duplicate of rxn03246, rxn20479
rxn34736 | 3-hydroxyacyl-CoA dehydrogenase (C10:0) | NADH + H+ + 3-Oxodecanoyl-CoA <=> NAD + (S)-Hydroxydecanoyl-CoA | EC 1.1.1.211, 1.1.1.35; dG'0 -6.4 +/- 0.3 kcal/mol (eQuilibrator); KEGG R04743; MetaCyc RXN-12490; BiGG HACD4, HACD4i, HACD4p; Rhea 31187, 31188, 31189, 31190; also called (S)-Hydroxydecanoyl-CoA:NAD+ oxidoreductase; (S)-hydroxydecanoyl-CoA:NAD+ oxidoreductase; 3-hydroxyacyl-CoA dehydrogenase (3-oxodecanoyl-CoA); hydroxyacyl-coa dehydrogenase (c10:0); obsolete duplicate of rxn03244, rxn20480
rxn34737 | 3-hydroxyacyl-CoA dehydrogenase (C12:0) | NADH + H+ + 3-Oxododecanoyl-CoA <=> NAD + (S)-3-Hydroxydodecanoyl-CoA | EC 1.1.1.211, 1.1.1.35; dG'0 -6.4 +/- 0.3 kcal/mol (eQuilibrator); KEGG R04741; MetaCyc RXN-20676; BiGG HACD5, HACD5i, HACD5p; Rhea 31179, 31180, 31181, 31182; also called (S)-3-Hydroxydodecanoyl-CoA:NAD+ oxidoreductase; (S)-3-hydroxydodecanoyl-CoA:NAD+ oxidoreductase; 3-hydroxyacyl-CoA dehydrogenase (3-oxodecanoyl-CoA); 3-hydroxyacyl-CoA dehydrogenase (3-oxododecanoyl-CoA); obsolete duplicate of rxn03242, rxn20478
rxn34738 | 3-hydroxyacyl-CoA dehydrogenase (C14:0) | NADH + H+ + 3-Oxotetradecanoyl-CoA <=> NAD + (S)-3-Hydroxytetradecanoyl-CoA | EC 1.1.1.211, 1.1.1.35; dG'0 -6.4 +/- 0.3 kcal/mol (eQuilibrator); KEGG R04739; BiGG HACD6, HACD6i, HACD6p; Rhea 31167, 31168, 31169, 31170; also called (S)-3-Hydroxytetradecanoyl-CoA:NAD+ oxidoreductase; 3-Hydroxyacyl-CoA dehydrogenase (3-oxotetradecanoyl-CoA); 3-hydroxyacyl-CoA dehydrogenase (3-oxotetradecanoyl-CoA); hydroxyacyl-coa dehydrogenase (c14:0); obsolete duplicate of rxn06777, rxn30390
rxn34739 | 3-hydroxyacyl-CoA dehydrogenase (C16:0) | NADH + H+ + 3-Oxopalmitoyl-CoA <=> NAD + (S)-3-Hydroxyhexadecanoyl-CoA | EC 1.1.1.211, 1.1.1.35; dG'0 -6.4 +/- 0.3 kcal/mol (eQuilibrator); KEGG R04737; MetaCyc RXN-14271; BiGG HACD7, HACD7i, HACD7p; Rhea 31159, 31160, 31161, 31162; also called (S)-3-Hydroxyhexadecanoyl-CoA:NAD+ oxidoreductase; (S)-3-hydroxypalmitoyl-CoA oxidoreductase; 3-hydroxyacyl-CoA dehydrogenase (3-oxohexadecanoyl-CoA); hydroxyacyl-coa dehydrogenase (c16:0); obsolete duplicate of rxn03239, rxn20474
rxn06236 | (3R)-3-Hydroxyacyl-[acyl-carrier-protein]:NAD+ oxidoreductase | NAD + (R)-3-Hydroxyacyl-[acyl-carrier protein] <=> NADH + H+ + 3-Oxoacyl-[acyl-carrier protein] | EC 1.1.1.212; KEGG R02766; MetaCyc 1.1.1.212-RXN; also called (3R)-3-hydroxyacyl-[acyl-carrier protein]:NAD+ oxidoreductase; 3-oxoacyl-[acyl carrier protein] (reduced nicotinamide adenine dinucleotide) reductase; 3-oxoacyl-[acyl-carrier-protein] reductase (NADH); not balanced as written (MI:C:-12/H:-23/N:-2/O:-7/P:-1/R:1|CI:1)
rxn03292 | 3alpha,7alpha-Dihydroxy-5beta-cholestane:NAD+ oxidoreductase (B-specific) | NAD + 5beta-Cholestane-3alpha,7alpha-diol <=> NADH + H+ + 7alpha-Hydroxy-5beta-cholestan-3-one | EC 1.1.1.213, 1.1.1.50; dG'0 2.2 +/- 0.4 kcal/mol (eQuilibrator); KEGG R04818; MetaCyc RXN-9841; also called (B-specific); 3alpha,7alpha-Dihydroxy-5beta-cholestane:NAD+ oxidoreductase
rxn03293 | 3alpha,7alpha-Dihydroxy-5beta-cholestane:NADP+ oxidoreductase (B-specific) | NADP + 5beta-Cholestane-3alpha,7alpha-diol <=> NADPH + H+ + 7alpha-Hydroxy-5beta-cholestan-3-one | EC 1.1.1.213, 1.1.1.50; dG'0 2.2 +/- 0.4 kcal/mol (eQuilibrator); KEGG R04819; MetaCyc RXN-9841; also called (B-specific); 3alpha,7alpha-Dihydroxy-5beta-cholestane:NADP+ oxidoreductase
rxn03295 | 3alpha,7alpha,12alpha-Trihydroxy-5beta-cholestane:NAD+ oxidoreductase (B-specific) | NAD + 3alpha,7alpha,12alpha-Trihydroxycoprostane <=> NADH + H+ + 7alpha,12alpha-Dihydroxy-5beta-cholestan-3-one | EC 1.1.1.213, 1.1.1.50; dG'0 2.2 +/- 0.4 kcal/mol (eQuilibrator); KEGG R04824; MetaCyc RXN-9796; also called 3alpha,7alpha,12alpha-Trihydroxy-5beta-cholestane:NAD+; oxidoreductase (B-specific)
rxn03296 | 3alpha,7alpha,12alpha-Trihydroxy-5beta-cholestane:NADP+ oxidoreductase (B-specific) | NADP + 3alpha,7alpha,12alpha-Trihydroxycoprostane <=> NADPH + H+ + 7alpha,12alpha-Dihydroxy-5beta-cholestan-3-one | EC 1.1.1.213, 1.1.1.50; dG'0 2.2 +/- 0.4 kcal/mol (eQuilibrator); KEGG R04825; MetaCyc RXN-9796; also called 3alpha,7alpha,12alpha-Trihydroxy-5beta-cholestane:NADP+; oxidoreductase (B-specific)
rxn14124 | 3alpha-hydroxy-5alpha-pregnan-20-one:NADP+ 3-oxidoreductase (A-specific) | NADPH + H+ + 5alpha-Pregnane-3,20-dione <=> NADP + 3-alpha-OH DHP | EC 1.1.1.213; dG'0 -2.2 +/- 0.4 kcal/mol (eQuilibrator); KEGG R08957; also called 3alpha-hydroxy-5alpha-pregnan-20-one:NADP+ 3-oxidoreductase(A-specific)
rxn14176 | 3alpha,21-dihydroxy-5alpha-pregnan-20-one:NADP+ 3-oxidoreductase (A-specific) | NADPH + H+ + Allopregnane-21-ol-3,20-dione <=> NADP + 5-alpha-THDOC | EC 1.1.1.213; dG'0 -2.2 +/- 0.4 kcal/mol (eQuilibrator); KEGG R08955; also called 3alpha,21-dihydroxy-5alpha-pregnan-20-one:NADP+ 3-oxidoreductase(A-specific)
rxn14375 | 5alpha-pregnane-3alpha,20alpha-diol:NADP+ oxidoreductase (A-specific) | NADPH + H+ + Allopregnan-20alpha-ol-3-one <=> NADP + Allopregnane-3alpha,20alpha-diol | EC 1.1.1.213; dG'0 -2.2 +/- 0.4 kcal/mol (eQuilibrator); KEGG R08960; also called 5alpha-pregnane-3alpha,20alpha-diol:NADP+ oxidoreductase(A-specific)
rxn22725 | 3alpha-hydroxysteroid dehydrogenase (A-specific) | 3alpha-androstanediol + NAD-P-OR-NOP <=> H+ + Androstanolone + NADH-P-OR-NOP | EC 1.1.1.213; MetaCyc RXN-12264; also called 5-alpha-androstan-3alpha,17beta-diol 3-dehydrogenase
rxn25841 | RXN-9796.c | H+ + 7alpha,12alpha-Dihydroxy-5beta-cholestan-3-one + NADH-P-OR-NOP <=> 3alpha,7alpha,12alpha-Trihydroxycoprostane + NAD-P-OR-NOP | EC 1.1.1.213; MetaCyc RXN-9796; also called 5beta-cholestane-3alpha,7alpha,12alpha-triol 3-dehydrogenase
rxn25879 | RXN-9841.c | H+ + 7alpha-Hydroxy-5beta-cholestan-3-one + NADH-P-OR-NOP <=> 5beta-Cholestane-3alpha,7alpha-diol + NAD-P-OR-NOP | EC 1.1.1.213; MetaCyc RXN-9841; also called 5beta-cholestane-3alpha,7alpha-diol 3-dehydrogenase
rxn37152 | 3alpha-hydroxysteroid dehydrogenase (A-specific) | NADP + 3alpha-androstanediol <=> NADPH + H+ + Androstanolone | EC 1.1.1.213; dG'0 2.2 +/- 0.4 kcal/mol (eQuilibrator); MetaCyc 1.1.1.210-RXN, RXN-12264; Rhea 42116, 42117, 42118, 42119
rxn37153 | 3alpha-hydroxysteroid dehydrogenase (A-specific) | NAD + 3alpha-androstanediol <=> NADH + H+ + Androstanolone | EC 1.1.1.213; dG'0 2.2 +/- 0.4 kcal/mol (eQuilibrator); MetaCyc RXN-12264; Rhea 42004, 42005, 42006, 42007
rxn40705 | unnamed reaction | 3beta-Hydroxy-5alpha-pregnane-20-one + NAD-P-OR-NOP <=> H+ + 5alpha-Pregnane-3,20-dione + NADH-P-OR-NOP | EC 1.1.1.213; MetaCyc RXN66-567
rxn01277 | D-gluconate:NADP+ 2-oxidoreductase | NADP + GLCN <=> NADPH + H+ + 2-Dehydro-D-gluconate | EC 1.1.1.215; dG'0 3.4 +/- 0.7 kcal/mol (openTECR); KEGG R01739; MetaCyc 1.1.1.215-RXN; BiGG 2DGLCNRy; Rhea 16653, 16654, 16655, 16656; also called 2-dehydro-D-gluconate reductase (NADPH); 2-keto-D-gluconate reductase; 2-ketogluconate reductase; D-gluconate:NADP+ oxidoreductase
rxn15834 | L-idonate:NADP+ 2-oxidoreductase | NADP + L-Idonate <=> NADPH + H+ + 2-Dehydro-D-galactonate | EC 1.1.1.215; dG'0 3.4 +/- 0.7 kcal/mol (openTECR); KEGG R08880
rxn02337 | 2-trans,6-trans-farnesol:NADP+ 1-oxidoreductase | NADP + 2-trans,6-trans-Farnesol <=> NADPH + H+ + 2-trans,6-trans-Farnesal | EC 1.1.1.216; dG'0 6.9 +/- 0.3 kcal/mol (eQuilibrator); KEGG R03264; MetaCyc ALCOHOL-DEHYDROGENASE-NADP+-RXN, FARNESOL-DEHYDROGENASE-RXN; Rhea 14697, 14698, 14699, 14700; also called NADP-farnesol dehydrogenase; farnesol (nicotinamide adenine dinucleotide phosphate) dehydrogenase; farnesol dehydrogenase
rxn03033 | benzyl-(2R,3S)-2-methyl-3-hydroxybutanoate:NADP+ 3-oxidoreductase | NADP + Benzyl (2R,3S)-2-methyl-3-hydroxybutanoate <=> NADPH + H+ + Benzyl 2-methyl-3-oxobutanoate | EC 1.1.1.217; dG'0 6.4 +/- 0.3 kcal/mol (eQuilibrator); KEGG R04370; MetaCyc 1.1.1.217-RXN; Rhea 16405, 16406, 16407, 16408; also called benzyl 2-methyl-3-hydroxybutyrate dehydrogenase; benzyl-2-methyl-hydroxybutyrate dehydrogenase
rxn02565 | morphine:NAD+ 6-oxidoreductase | NAD + Morphine <=> NADH + H+ + Morphinone | EC 1.1.1.218; KEGG R03591; MetaCyc MORPHINE-6-DEHYDROGENASE-RXN; Rhea 14317, 14318, 14319, 14320; also called morphine 6-dehydrogenase; morphine:NAD(P)+ 6-oxidoreductase; naloxone reductase; reductase, naloxone
rxn02566 | morphine:NAD(P)+ 6-oxidoreductase | NADP + Morphine <=> NADPH + H+ + Morphinone | EC 1.1.1.218; KEGG R03592; MetaCyc MORPHINE-6-DEHYDROGENASE-RXN; Rhea 14321, 14322, 14323, 14324; also called morphine 6-dehydrogenase; naloxone reductase; reductase, naloxone
rxn20210 | reductase, naloxone | Morphine + NAD-P-OR-NOP <=> H+ + Morphinone + NADH-P-OR-NOP | EC 1.1.1.218; MetaCyc MORPHINE-6-DEHYDROGENASE-RXN; also called morphine 6-dehydrogenase; morphine:NAD(P)+ 6-oxidoreductase; naloxone reductase
rxn02238 | cis-3,4-leucopelargonidin:NADP+ 4-oxidoreductase | NADP + cis-3,4-Leucopelargonidin <=> NADPH + H+ + Aromadendrin | EC 1.1.1.219; dG'0 2.0 +/- 0.4 kcal/mol (eQuilibrator); KEGG R03123; MetaCyc DIHYDROKAEMPFEROL-4-REDUCTASE-RXN; Rhea 23016, 23017, 23018, 23019; also called NADPH-dihydromyricetin reductase; dihydroflavanol 4-reductase; dihydrokaempferol 4-reductase; dihydromyricetin reductase
rxn02598 | leucocyanidin:NADP+ 4-oxidoreductase | NADP + Resivit <=> NADPH + H+ + Taxifolin | EC 1.1.1.219; dG'0 2.0 +/- 0.4 kcal/mol (eQuilibrator); KEGG R03636; MetaCyc RXN-600
rxn03413 | leucodelphinidin:NADP+ 4-oxidoreductase | NADP + Leucodelphinidin <=> NADPH + H+ + Ampelopsin | EC 1.1.1.219; dG'0 2.0 +/- 0.4 kcal/mol (eQuilibrator); KEGG R05038; MetaCyc RXN-7784
rxn07788 | 5-deoxyleucopelargonidin:NADP+ 4-oxidoreductase | NADP + 5-Deoxyleucopelargonidin <=> NADPH + H+ + Garbanzol | EC 1.1.1.219; dG'0 2.0 +/- 0.4 kcal/mol (eQuilibrator); KEGG R07998
rxn07789 | 5-deoxyleucocyanidin:NADP+ 4-oxidoreductase | NADP + Fisetinin-3,4-diol <=> NADPH + H+ + Fustin | EC 1.1.1.219; dG'0 2.0 +/- 0.4 kcal/mol (eQuilibrator); KEGG R07999
rxn31372 | dihydroflavonol 4-reductase (dihydrokaempferol 4-reductase) (DFR) | NADPH + Taxifolin <=> NADP + Leucocyanidin | EC 1.1.1.219; not balanced as written (CPDFORMERROR)
rxn31373 | dihydroflavonol 4-reductase (dihydrokaempferol 4-reductase) (DFR) | NADPH + H+ + Ampelopsin <=> NADP + Leucodelphinidin | EC 1.1.1.219; not balanced as written (CPDFORMERROR)
rxn31377 | dihydroflavonol 4-reductase (dihydrokaempferol 4-reductase) (DFR) | NADPH + H+ + Naringenin <=> NADP + Apiforol | EC 1.1.1.219; not balanced as written (CPDFORMERROR)
rxn38079 | DIHYDROKAEMPFEROL-4-REDUCTASE-RXN.e | NADPH + H+ + Aromadendrin <=> NADP + cis-3,4-Leucopelargonidin | EC 1.1.1.219; dG'0 -2.0 +/- 0.4 kcal/mol (eQuilibrator); KEGG R03123; MetaCyc DIHYDROKAEMPFEROL-4-REDUCTASE-RXN; Rhea 23016, 23017, 23018, 23019; also called NADPH-dihydromyricetin reductase; cis-3,4-leucopelargonidin:NADP+ 4-oxidoreductase; dihydroflavanol 4-reductase; dihydrokaempferol 4-reductase; obsolete duplicate of rxn02238
rxn38395 | RXN-600.e | NADPH + H+ + Taxifolin <=> NADP + Resivit | EC 1.1.1.219; dG'0 -2.0 +/- 0.4 kcal/mol (eQuilibrator); KEGG R03636; MetaCyc RXN-600; also called leucocyanidin:NADP+ 4-oxidoreductase; obsolete duplicate of rxn02598
rxn38437 | RXN-7784.e | NADPH + H+ + Ampelopsin <=> NADP + Leucodelphinidin | EC 1.1.1.219; dG'0 -2.0 +/- 0.4 kcal/mol (eQuilibrator); KEGG R05038; MetaCyc RXN-7784; also called leucodelphinidin:NADP+ 4-oxidoreductase; obsolete duplicate of rxn03413
rxn03053 | (+/-)-6-hydroxy-3-oxo-alpha-ionol:NAD+ 4'-oxidoreductase | NAD + (+/-)-6-Hydroxy-3-oxo-alpha-ionol <=> NADH + H+ + (+/-)-6-Hydroxy-3-oxo-alpha-ionone | EC 1.1.1.221; dG'0 6.4 +/- 0.3 kcal/mol (eQuilibrator)
rxn11605 | vomifoliol:NAD+ oxidoreductase | NAD + Vomifoliol <=> NADH + H+ + Dehydrovomifoliol | EC 1.1.1.221; dG'0 6.4 +/- 0.3 kcal/mol (eQuilibrator); KEGG R04412; Rhea 22804, 22805, 22806, 22807
rxn27443 | vomifoliol dehydrogenase | NAD + Vomifoliol <=> NADH + H+ + (+-)-6-hydroxy-3-oxo-alpha-ionone | EC 1.1.1.221; dG'0 6.4 +/- 0.3 kcal/mol (eQuilibrator); MetaCyc VOMIFOLIOL-4-DEHYDROGENASE-RXN; also called vomifoliol 4'-dehydrogenase; vomifoliol:NAD+ 4'-oxidoreductase; vomifoliol:NAD+ oxidoreductase
rxn00997 | Phenyllactate:NAD+ oxidoreductase | NAD + PLCT <=> NADH + H+ + Phenylpyruvate | EC 1.1.1.222, 1.1.1.237; KEGG R01370; Rhea 38351, 38352, 38353, 38354, 52688, 52689
rxn00998 | Phenyllactate:NADP+ oxidoreductase | NADP + PLCT <=> NADPH + H+ + Phenylpyruvate | EC 1.1.1.222, 1.1.1.237; KEGG R01371; Rhea 52692, 52693, 52694, 52695
rxn02392 | 4-hydroxyphenyllactate:NAD+ oxidoreductase | NADH + H+ + p-hydroxyphenylpyruvate => NAD + HPL | EC 1.1.1.222, 1.1.1.237; dG'0 -8.3 +/- 2.1 kcal/mol (dGPredictor); KEGG R03336; MetaCyc HYDROXYPHENYLPYRUVATE-REDUCTASE-RXN; BiGG 34HPLFM; also called 3-(4-hydroxyphenyl-)lactate formation; HPRP; hydroxyphenylpyruvate reductase
rxn02394 | 4-Hydroxyphenyllactate:NADP+ oxidoreductase | NADPH + H+ + p-hydroxyphenylpyruvate => NADP + HPL | EC 1.1.1.222, 1.1.1.237; dG'0 -8.3 +/- 2.1 kcal/mol (dGPredictor); KEGG R03338
rxn02395 | (R)-3-(4-hydroxyphenyl)lactate:NADP+ 2-oxidoreductase | NADPH + H+ + p-hydroxyphenylpyruvate => NADP + (R)-3-(4-Hydroxyphenyl)lactate | EC 1.1.1.222; KEGG R03339; MetaCyc 1.1.1.222-RXN; Rhea 10776, 10777, 10778, 10779; also called (R)-3-(4-hydroxyphenyl)lactate:NAD(P)+ 2-oxidoreductase; (R)-4-hydroxyphenyllactate dehydrogenase; (R)-aromatic lactate dehydrogenase; D-hydrogenase, D-aryllactate
rxn16869 | (R)-aromatic lactate dehydrogenase | H+ + p-hydroxyphenylpyruvate + NADH-P-OR-NOP <=> (R)-3-(4-Hydroxyphenyl)lactate + NAD-P-OR-NOP | EC 1.1.1.222, 1.1.1.237; MetaCyc 1.1.1.222-RXN; also called (R)-3-(4-hydroxyphenyl)lactate:NAD(P)+ 2-oxidoreductase; (R)-4-hydroxyphenyllactate dehydrogenase; D-hydrogenase, D-aryllactate